CHCHD3
Organism: Homo sapiens
Identifier: Q9NX63
Protein name: MICOS complex subunit MIC19

Regulation collected from pathway and interaction resources:
1. PRKACA (cAMP-dependent protein kinase catalytic subunit alpha) acts on CHCHD3 [PhosphoSite, SIGNOR, iPTMnet; PMID 17242405]
2. AR (Androgen receptor) regulates transcription of CHCHD3 [HTRIdb; PMID 20610535]
3. Phosphorylation at Thr11 by PRKACA [PhosphoSite, SIGNOR; PMID 17242405]
4. Binding partners, no direction known: BLZF1 [HuRI, IntAct; PMID 25416956, 32296183]; CCDC85B [HPRD, InnateDB, SPIKE; PMID 16189514]; FANCL [HuRI, IntAct; PMID 25416956, 32296183]; KRTAP4-12 [HPRD, SPIKE; PMID 16189514, 16713569]; SAMM50 [HINT, HuRI, IntAct; PMID 33961781, 34037656, 25416956, 32296183]

Intercellular roles and location: intracellular
NetPath pathways: Thymic stromal lymphopoietin (TSLP)